Key steps in glycolysis and the pentose phosphate pathway
The pentose phosphate pathway contributes to excess lactate production in radiation-induced fibroblast to myofibroblast transdifferentiation. Josly Pierre-Louis Odoom, et al. J Biol Chem. 2026 Jul;302(7). PMC13276329, F6

Key steps in glycolysis and the pentose phosphate pathway. Schema showing key steps in the glycolysis (blue), pentose phosphate pathway (pink), and the gluconic shut (blue text, showing the targets for inhibition). We hypothesize that increased conversion of pyruvate to lactate and the diversion of glucose to biosynthesis via the gluconic shunt is compensated for by the incorporation of five carbon sugars into glycolysis via the reverse PPP. G6PD, glucose-6-phosphate dehydrogenase; TKT, transketolase; PKM2, pyruvate kinase M2; N3PT, N3-pyridyl thiamine. Created in BioRender. Thatcher, T. (2026) https://BioRender.com/yo6vzz9. PPP, pentose phosphate pathway

Text mining of the figure suggests these Homo sapiens genes: G6PD, TKT, TALDO1
